Organism: Pseudomonas aeruginosa PAO1
Location: Cytoplasmic
General function: oxidation-reduction process
Specific function: arsenate reductase (glutaredoxin) activity

## Gene Ontology
Function: arsenate reductase (glutaredoxin) activity
Process: oxidation-reduction process

Protein: probable arsenate reductase (PA0950)